SGCA mutation
KEGG variant 6442v1, Homo sapiens
Type: Loss of function
Gene: SGCA  alpha-sarcoglycan isoform 1 precursor

Variations:
* mutations; OmimVar: 600119

Networks:
* Cytoskeleton in muscle cells (nt06539)

Diseases:
* Limb-girdle muscular dystrophy (H00593)

References:
* Duggan DJ et al. Mutations in the sarcoglycan genes in patients with myopathy. N Engl J Med 336:618-24 (1997) PMID:9032047
